RBMX (RNA binding motif protein, X-linked)
Signalling relations curated in SPIKE. Organism: Homo sapiens.

Member of: capped, methylated pre-mRNP:CBC complex (complex); Spliceosomal E Complex (complex); Spliceosomal active C complex with lariat containi (complex)
Upstream: MYC activates (+) RBMX by transcription regulation. MYC putative target genes [Zeller 2006, PMID 17093053]
Interacts with: RB1CC1 (IP) [PMID 20562859]; PSMF1 (IP) [PMID 16189514, 16713569]; HNRNPK (IP) [PMID 16189514, 16713569]; SF3A2 [PMID 17332742]; KHDRBS2 (IP) [PMID 16189514]; CCDC33 (Y2H) [PMID 16189514, 17145710]; FXR2 (IP) [PMID 16189514, 16713569]; CIRBP (IP) [PMID 16189514, 16713569]; CNBP (Y2H) [PMID 17145710, 17353931]; RBM7 (IP) [PMID 16189514]; LNX1 (IP) [PMID 16189514, 16713569]; SORBS3 (Y2H) [PMID 16189514, 17145710]; KHDRBS3 (IP) [PMID 16189514]